alpha-methylepinine
Homo sapiens, Comparative Toxicogenomics Database, MeSH C069512

Alpha-methylepinine results in increased expression of mRNA:
- GCLC, GSTM1 (PMID 21871945)

Alpha-methylepinine results in decreased expression of mRNA:
- NR1I2 (PMID 21871945)

Interactions in context:
- alpha-methylepinine promotes the reaction [sulforaphane results in increased expression of GCLC mRNA] (PMID 21871945)
- sulforaphane promotes the reaction [alpha-methylepinine results in increased expression of GCLC mRNA] (PMID 21871945)
- Acetylcysteine inhibits the reaction [alpha-methylepinine results in increased expression of GSTM1 mRNA] (PMID 21871945)
- sulforaphane inhibits the reaction [alpha-methylepinine results in increased expression of GSTM1 mRNA] (PMID 21871945)
- sulforaphane inhibits the reaction [alpha-methylepinine results in decreased expression of NR1I2 mRNA] (PMID 21871945)
